Organism: Homo sapiens

Complexes listed under this subunit:
1. Cohesin complex, incomplete ([this subunit], Crest/Ss18I1): SS18L1, [this subunit] [Compleat; PMID 15870106]
2. Cohesin complex, incomplete ([this subunit], Sycp1, Crest/Ss18I1): SS18L1, SYCP1, [this subunit] [Compleat; PMID 15870106]

Subunit: SMC1B